Relations of Homo sapiens PIGW in Comparative Toxicogenomics Database, through Pathway Commons

PIGW is affected by 17beta-estradiol [PMID 31614463]; 2-methylcholine [PMID 21179406]; 5-aza-2'-deoxycytidine [PMID 23300844]; all-trans-retinoic acid [PMID 33167477]; atrazine [PMID 22378314]; benzo[a]pyrene [PMID 27901495, 32234424]; butanal [PMID 26079696]; calcitriol [PMID 21592394]; cisplatin [PMID 23300844]; cobalt dichloride [PMID 19320972]; copper(II) sulfate [PMID 19549813]; cyclosporin A [PMID 25562108]; dioxygen [PMID 26516004]; irinotecan [PMID 18927307]; leflunomide [PMID 28988120]; nickel atom [PMID 24768652, 25583101]; niclosamide [PMID 36318118]; paracetamol [PMID 21420995, 33387578]; propanal [PMID 26079696]; quinolin-8-ol [PMID 21632981]; silicon dioxide [PMID 25895662]; testosterone [PMID 21592394]; trichostatin A [PMID 24935251, 28542535]; urethane [PMID 28818685]; valproic acid [PMID 23179753, 25979313, 29154799].